ALG3 (ALG3 alpha-1,3- mannosyltransferase)
Homo sapiens, OmniPath curated transcription factor targets

Targets, with the resources that list them (1):
- FGF23 (fibroblast growth factor 23): KEGG
